# AKAP5-PPP3CA-PRKAR2A complex

Organism: Homo sapiens
Source: CORUM
Cell line: in vitro
Purification: fluorescent resonance energy transfer
Reference: PMID 12507994

Subunits (3):
- AKAP5 (A-kinase anchoring protein 5): A-kinase anchor protein 5
- PPP3CA (protein phosphatase 3 catalytic subunit alpha): Protein phosphatase 3 catalytic subunit alpha
- PRKAR2A (protein kinase cAMP-dependent type II regulatory subunit alpha): cAMP-dependent protein kinase type II-alpha regulatory subunit

Synonyms: CNA-AKAP79-PKA complex,
Functions: cytoskeleton; plasma membrane; protein phosphorylation; protein dephosphorylation; protein targeting; protein transport; calcium-mediated signaling; regulation of synaptic plasticity
